NR0B2 (nuclear receptor subfamily 0 group B member 2)
Homo sapiens, PhosphoSitePlus regulatory sites

Protein type: Nuclear receptor; Nuclear receptor co-regulator; Transcription, coactivator/corepressor
UniProt: Q15466

Modified sites with a known effect (2):
- T55 phosphorylation: QLCAPHRtCREALDV | domain Hormone_recep | function: molecular association, regulation; methylation; intracellular localization | process: chromatin organization, altered; transcription, inhibited; signaling pathway regulation | protein binding: HNF4 alpha (induced); PGC-1 alpha (induced); PRMT5 (induced); NR5A2 (effect not reported); BRME1 (induced) | other binding: DNA (induced) | note: increases methylation NR0B2 at R57 | PMID 23824184
- K170 acetylation: PKEYACLkGTILFNP | domain Hormone_recep | function: protein stabilization; intracellular localization | process: transcription, inhibited | PMID 20516075
